Reaction: UDP + Delphinidin 3-O-sophoroside = UDP-alpha-D-glucose + delphinidin 3-O-beta-D-glucoside
Mass and charge balanced.
Compounds:
- UDP (MNXM1102128; chebi:58223), C9H11N2O12P2, charge -3, SMILES O=C1C=CN([C@@H]2O[C@H](COP(=O)([O-])OP(=O)([O-])[O-])[C@@H](O)[C@H]2O)C(=O)N1
- Delphinidin 3-O-sophoroside (MNXM1368930; chebi:80439), C27H31O17, charge 1, SMILES OC[C@H]1O[C@@H](O[C@H]2[C@H](OC3=CC4=C(O)C=C(O)C=C4[O+]=C3C3=CC(O)=C(O)C(O)=C3)O[C@H](CO)[C@@H](O)[C@@H]2O)[C@H](O)[C@@H](O)[C@@H]1O
- UDP-alpha-D-glucose (MNXM1364019; chebi:58885), C15H22N2O17P2, charge -2, SMILES O=C1C=CN([C@@H]2O[C@H](COP(=O)([O-])OP(=O)([O-])O[C@H]3O[C@H](CO)[C@@H](O)[C@H](O)[C@H]3O)[C@@H](O)[C@H]2O)C(=O)N1
- delphinidin 3-O-beta-D-glucoside (MNXM1368204; chebi:144776), C21H20O12, charge 0, SMILES [O-]C1=C2C=C(O[C@@H]3O[C@H](CO)[C@@H](O)[C@H](O)[C@H]3O)C(C3=CC(O)=C(O)C(O)=C3)=[O+]C2=CC(O)=C1

The same reaction in each source database:
- KEGG: Delphinidin 3-O-glucoside + UDP-glucose <=> Delphinidin 3-O-sophoroside + UDP
- MetaCyc: UDP-alpha-D-glucose + delphinidin-3-O-beta-D-glucoside => delphinidin 3-O-sophoroside + UDP

Names: UDP-alpha-D-glucose:delphinidin-3-O-glucoside 2''-O-glucosyltransferase; anthocyanidin 3-O-glucoside 2''-O-glucosyltransferase
EC numbers: 2.4.1; 2.4.1.297 (anthocyanidin 3-O-glucoside 2''-O-glucosyltransferase)
Source identifiers: KEGG R07879, MetaCyc RXN-8178
MetaNetX MNXR198247
